MNXR166840: reaction in the MetaNetX namespace

Reaction: a 1,2-diacyl-sn-glycero-3-phospho-(1D-myo-inositol) (MNXM1364165) + CoA (MNXM727276) = a 1-acyl-sn-glycero-3-phospho-(1D-myo-inositol) (MNXM1370030) + an acyl-CoA (MNXM729257)
Not balanced or not checked.
Compounds:
- a 1,2-diacyl-sn-glycero-3-phospho-(1D-myo-inositol) (MNXM1364165; chebi:57880), C11H16O13P*2, charge -1, SMILES [*]C(=O)OC[C@H](COP(=O)([O-])O[C@@H]1[C@H](O)[C@H](O)[C@@H](O)[C@H](O)[C@H]1O)OC([*])=O
- CoA (MNXM727276; chebi:57287), C21H32N7O16P3S, charge -4, SMILES CC(C)(COP(=O)([O-])OP(=O)([O-])OC[C@H]1O[C@@H](N2C=NC3=C2N=CN=C3N)[C@H](O)[C@@H]1OP(=O)([O-])[O-])[C@@H](O)C(=O)NCCC(=O)NCCS
- a 1-acyl-sn-glycero-3-phospho-(1D-myo-inositol) (MNXM1370030; chebi:64771), C10H17O12P*, charge -1, SMILES [*]C(=O)OC[C@@H](O)COP(=O)([O-])O[C@@H]1[C@H](O)[C@H](O)[C@@H](O)[C@H](O)[C@H]1O
- an acyl-CoA (MNXM729257; chebi:58342), C22H31N7O17P3S*, charge -4, SMILES [*]C(=O)SCCNC(=O)CCNC(=O)[C@H](O)C(C)(C)COP(=O)([O-])OP(=O)([O-])OC[C@H]1O[C@@H](N2C=NC3=C2N=CN=C3N)[C@H](O)[C@@H]1OP(=O)([O-])[O-]

The same reaction in each source database:
- Rhea 33195: a 1-acyl-sn-glycero-3-phospho-(1D-myo-inositol) + an acyl-CoA = a 1,2-diacyl-sn-glycero-3-phospho-(1D-myo-inositol) + CoA
